A biosynthetic gene cluster
Organism: [Clostridium] hylemonae DSM 15053 (NCBI taxon 553973)
Biosynthetic class: other (bile acid)
Locus: EU675332.1. Evidence linking the locus to the compound: Heterologous expression [doi:10.1016/j.anaerobe.2009.05.004, doi:10.1038/s41586-020-2396-4]
Annotation: completeness unknown, quality questionable.

References: doi:10.1016/j.anaerobe.2009.05.004, doi:10.1038/s41586-020-2396-4

This cluster makes deoxycholic acid (MIBiG BGC0003206).

Compounds
- deoxycholic acid: C24H40O4, 392.2854 Da; SMILES C[C@H](CCC(=O)O)[C@H]1CC[C@@H]2[C@@]1([C@H](C[C@H]3[C@H]2CC[C@H]4[C@@]3(CC[C@H](C4)O)C)O)C; structure evidence: Mass spectrometry [doi:10.1038/s41586-020-2396-4]; database ids pubchem:222528